MNXR103642: RE2252

Reaction: 4-oxo-9-cis-retinoate + H(+) + NADPH = 9-cis-4-oxo-13,14-dihydro-retinoate + NADP(+)
Mass and charge balanced.
Compounds:
- 4-oxo-9-cis-retinoate (MNXM163202; biggM:CE5653), C20H25O3, charge -1, SMILES CC(C=CC1=C(C)CCC(=O)C1(C)C)=CC=CC(C)=CC(=O)[O-]
- H(+) (MNXM1; mnx:PROTON), H, charge 1, SMILES [H+]
- NADPH (MNXM738702; chebi:57783), C21H26N7O17P3, charge -4, SMILES NC(=O)C1=CN([C@@H]2O[C@H](COP(=O)([O-])OP(=O)([O-])OC[C@H]3O[C@@H](N4C=NC5=C4N=CN=C5N)[C@H](OP(=O)([O-])[O-])[C@@H]3O)[C@@H](O)[C@H]2O)C=CC1
- 9-cis-4-oxo-13,14-dihydro-retinoate (MNXM166718; biggM:CE3136), C20H27O3, charge -1, SMILES CC1=C(/C=C/C(C)=C\C=C\C(C)CC(=O)[O-])C(C)(C)CCC1=O
- NADP(+) (MNXM5; chebi:58349), C21H25N7O17P3, charge -3, SMILES NC(=O)C1=CC=C[N+]([C@@H]2O[C@H](COP(=O)([O-])OP(=O)([O-])OC[C@H]3O[C@@H](N4C=NC5=C4N=CN=C5N)[C@H](OP(=O)([O-])[O-])[C@@H]3O)[C@@H](O)[C@H]2O)=C1

The same reaction in each source database:
- BiGG RE2252C (RE2252): Nicotinamide adenine dinucleotide phosphate + 9-cis-4-oxo-13,14-dihydro-retinoate = H+ + Nicotinamide adenine dinucleotide phosphate - reduced + 4-oxo-9-cis-retinoate
- VMH RE2252C: h + Nicotinamide adenine dinucleotide phosphate - reduced + 4-oxo-9-cis-retinoate => Nicotinamide adenine dinucleotide phosphate + 9-cis-4-oxo-13,14-dihydro-retinoate
